Proton-Transport Pathway
Polybenzimidazole
Membranes Doped with Sulfonic Acid-Containing
Covalent Organic Frameworks and Polymers for Enhanced Performance
in Vanadium Redox Flow Batteries. Beyadgalem Endawoke Anley, et al. ACS Appl Mater Interfaces. 2025 Jun 23;17(26). PMC12232264, F2
